Ras-related protein Rab-5A (gene RAB5A, UniProt P20339, HMDBP08510, locus 3p24-p22)

Organism: Homo sapiens
EC: 3.6.5.2
Location: Cell membrane; Lipid-anchor; Lipid-anchor; Melanosome; Cytoplasmic side; Early endosome membrane
General function: Involved in GTP binding
Specific function: Required for the fusion of plasma membranes and early endosomes
Domains: Ras (PF00071)

Associated metabolites
Guanosine triphosphate; Guanosine diphosphate; Guanosine monophosphate

Gene Ontology
Function: nucleotide binding; gtp binding; guanyl ribonucleotide binding; guanyl nucleotide binding; purine nucleotide binding; binding
Process: establishment of localization; transport; protein transport; signal transduction; regulation of cellular process; regulation of biological process; biological regulation; intracellular signal transduction; small gtpase mediated signal transduction

References
PMID 15489334, PMID 18669648, PMID 19413330, PMID 17081065, PMID 7991565, PMID 2501306, PMID 10491193, PMID 16410077, PMID 10818110, PMID 11062261, PMID 11703925, PMID 15388334, PMID 14617813, PMID 16034420, PMID 12433916, PMID 15378032